MNXR156046: enterobacterial common antigen x4 core oligosaccharide lipid A transport periplasm to extracellular

Reaction: enterobacterial common antigen x4 core oligosaccharide lipid A (MNXM1092940) [side 1] = Periplasmic lipid A binding protein (MNXM148424) [side 1] + (enterobacterial common antigen)x4 core oligosaccharide lipid A (MNXM741410) [side 2]
Not balanced or not checked. Transport between compartments.

The same reaction in each source database:
- BiGG ECA4COLIPAt2ex (enterobacterial common antigen x4 core oligosaccharide lipid A transport periplasm to extracellular): (enterobacterial common antigen)x4 core oligosaccharide lipid A [extracellular] + Periplasmic lipid A binding protein [periplasm] = enterobacterial common antigen x4 core oligosaccharide lipid A C272H447N14O160P4 [periplasm]
